# CyclinC/CDK19
Type: complex
Organism: Homo sapiens
Identifier: SIGNOR-C544
Members: CCNC, CDK19

Curated causal relations that act on it:
CCNC (Cyclin-C) is a component of CyclinC/CDK19 (complex).
  Evidence (PMID 25344755; Homo sapiens, MOLT-16 cell): We found that in MOLT-16 cells cyclin C physically interacts with CDK19 (Fig. 5a) and activates its kinase activity (Fig. 5e and Supplementary Fig. 4f,g).

CDK19 (Cyclin-dependent kinase 19) is a component of CyclinC/CDK19 (complex).
  Evidence (PMID 25344755; Homo sapiens, MOLT-16 cell): We found that in MOLT-16 cells cyclin C physically interacts with CDK19 (Fig. 5a) and activates its kinase activity (Fig. 5e and Supplementary Fig. 4f,g).